Compound: Dorzolamide
KEGG compound C06969

[Properties]
* Formula: C10H16N2O4S3
* Exact mass: 324.0272
* Mol weight: 324.45

[Comment]
* Same as: D07871

[Cross-references]
* CAS: 120279-96-1
* PubChem: 9183
* PDB-CCD: ETS[PDBj]
* NIKKAJI: J488.895B
